Relations of Homo sapiens TNFAIP8L1 in Comparative Toxicogenomics Database, through Pathway Commons
Pathway Commons computed the links between genes from records about chemicals. Many just mean that two genes share a chemical or a treatment in the cited papers.

TNFAIP8L1 has its expression controlled by BRCA1 [PMID 25522274].
TNFAIP8L1 has its state changed by AQP7 [PMID 11972053, 32406909]; AQP9 [PMID 11972053, 19341753, 32406909]; AS3MT [PMID 28537708, 32406909]; CTSL [PMID 23968587, 32406909]; GSTO1 [PMID 16930657, 32406909]; PNP [PMID 12928150, 19248796, 32406909]; SLCO1B1 [PMID 16479312, 32406909].
TNFAIP8L1 is affected by 3,4-dichloroaniline [PMID 24172598]; Copper [PMID 20971185]; Gold [PMID 28433809]; N(alpha)-methyl-L-tryptophan [PMID 31054353]; N-methyl-4-phenylpyridinium [PMID 24810058]; Resveratrol [PMID 23557933]; Vincristine [PMID 23649840]; aflatoxin B1 [PMID 27153756]; arsenite(3-) [PMID 32406909]; benzo[a]pyrene [PMID 27901495, 32234424]; benzo[a]pyrene diol epoxide I [PMID 20382639]; copper(II) sulfate [PMID 19549813]; cyclosporin A [PMID 25562108, 27989131]; diallyl trisulfide [PMID 34995734]; diuron [PMID 24172598]; entinostat [PMID 27188386]; gallic acid [PMID 34408198]; kojic acid [PMID 16595896]; leflunomide [PMID 28988120]; paracetamol [PMID 21420995, 29067470, 32479839, 33387578]; perfluorononanoic acid [PMID 32588087]; poly(ethylene imine) [PMID 28433809]; sodium arsenite [PMID 34032870]; sunitinib [PMID 31533062]; trichostatin A [PMID 24935251, 28542535].
TNFAIP8L1 is affected by urethane [PMID 28818685]; valproic acid [PMID 21427059, 23179753, 24935251, 25979313, 27188386].
TNFAIP8L1 is in a complex with G3BP1.